Possible Homo sapiens genes, matched automatically to the figure's text: EGFR, EGF, GRB2, DUSP6, DUSP5

Caption: ERK can phosphorylate members of the Ras/Raf/MEK/ERK pathway and even upstream EGFR. Sometimes these phosphorylation events mediated by ERK can inhibit the activity of the phosphorylated molecule. ERK can also phosphorylate Ets which can lead to transcription of the DUSP genes which in turn can inactivate ERK by dephosphorylation. PP2A can also suppress Raf activity by dephosphorylation. The activated EGFR is depicted in blue. Kinases are indicated by green ovals. Phosphatases are indicated by black octagons. Coupling molecules are indicated by orange ovals. Ras is indicated by a purple oval. The transcription factors Ets is indicated by a yellow diamond. The activated EGFR is depicted in blue. Red arrows indicate activating events in pathways. Black arrows indicate inactivating events in pathway. Activating phosphorylation events are depicted in red circles with Ps with a black outlined circle. Inactivating phosphorylation/dephosphorylation events are depicted in black circles with Ps with a red outlined circle.
Paper: Mutations and Deregulation of Ras/Raf/MEK/ERK and PI3K/PTEN/Akt/mTOR Cascades Which Alter Therapy Response. James A. McCubrey, et al. Oncotarget. 2012 Sep;3(9):954-987. PMC3660063, F2
Pathway figure: Mutations and Deregulation of Ras/Raf/MEK/ERK and PI3K/PTEN/Akt/mTOR Cascades Which Alter Therapy Response
